Reaction: H(+) (MNXM1) [side 1] + ADP (MNXM40333) [side 1] + 1-(9Z-octadecenoyl)-2-hexadecanoyl-sn-glycero-3-phospho-(1'-sn-glycerol) (MNXM73875) [side 2] + phosphate (MNXM9) [side 1] = ATP (MNXM3) [side 1] + 1-(9Z-octadecenoyl)-2-hexadecanoyl-sn-glycero-3-phospho-(1'-sn-glycerol) (MNXM73875) [side 1] + H2O (WATER) [side 1]
Mass and charge balanced. Transport between compartments.
Compounds:
- H(+) (MNXM1; mnx:PROTON), H, charge 1, SMILES [H+]
- ADP (MNXM40333; chebi:456216), C10H12N5O10P2, charge -3, SMILES NC1=NC=NC2=C1N=CN2[C@@H]1O[C@H](COP(=O)([O-])OP(=O)([O-])[O-])[C@@H](O)[C@H]1O
- 1-(9Z-octadecenoyl)-2-hexadecanoyl-sn-glycero-3-phospho-(1'-sn-glycerol) (MNXM73875; chebi:72832), C40H76O10P, charge -1, SMILES CCCCCCCC/C=C\CCCCCCCC(=O)OC[C@H](COP(=O)([O-])OC[C@@H](O)CO)OC(=O)CCCCCCCCCCCCCCC
- phosphate (MNXM9; chebi:43474), HO4P, charge -2, SMILES [H]OP(=O)([O-])[O-]
- ATP (MNXM3; chebi:30616), C10H12N5O13P3, charge -4, SMILES NC1=NC=NC2=C1N=CN2[C@@H]1O[C@H](COP(=O)([O-])OP(=O)([O-])OP(=O)([O-])[O-])[C@@H](O)[C@H]1O
- H2O (WATER; mnx:WATER), H2O, charge 0, SMILES [H]O[H]

The same reaction in each source database:
- ModelSEED: H2O [inside] + ATP [inside] + 1-18:1-2-16:0-phosphatidylglycerol [inside] = ADP [inside] + Phosphate [inside] + H+ [inside] + 1-18:1-2-16:0-phosphatidylglycerol [outside]

Names: Mg2+-ATPase; 3.6.3.1-RXN.ce.metaexp.CPD-2183_CPD-2183; ATP phosphohydrolase (phospholipid-flipping); aminophospholipid-transporting ATPase; flippase; phospholipid-translocating ATPase
EC numbers: 3.6.3.1 (Transferred entry: 7.6.2.1)
Source identifiers: ModelSEED rxn18209
MetaNetX MNXR174536
